N6-Dimethyladenine in rRNA
KEGG compound C20796
Also called: rRNA containing N6-dimethyladenine

[Properties]
- Formula: C12H18N5O7P(C5H8O6PR)n(C5H8O6PR)n

[Reactions]
- 2 S-Adenosyl-L-methionine + Adenine in rRNA <=> 2 S-Adenosyl-L-homocysteine + N6-Dimethyladenine in rRNA (R10716, EC 2.1.1.182, 2.1.1.183)

[Comment]
- Generic compound in reaction hierarchy

[Cross-references]
- PubChem: 254741263
